terbutylazine
Magallana gigas, Comparative Toxicogenomics Database, MeSH C037565

Interactions in context:
- [alachlor co-treated with metolachlor co-treated with Atrazine co-treated with terbutylazine co-treated with Diuron co-treated with fosetyl-Al co-treated with Carbaryl co-treated with Glyphosate] results in increased activity of CAT protein (PMID 22012874)
- [alachlor co-treated with metolachlor co-treated with Atrazine co-treated with terbutylazine co-treated with Diuron co-treated with fosetyl-Al co-treated with Carbaryl co-treated with Glyphosate] results in increased activity of GLUL protein (PMID 22012874)

Effects on cell and tissue processes:
- [alachlor co-treated with metolachlor co-treated with Atrazine co-treated with terbutylazine co-treated with Diuron co-treated with fosetyl-Al co-treated with Carbaryl co-treated with Glyphosate] results in increased cellular response to DNA damage stimulus (PMID 22012874)
- [alachlor co-treated with metolachlor co-treated with Atrazine co-treated with terbutylazine co-treated with Diuron co-treated with fosetyl-Al co-treated with Carbaryl co-treated with Glyphosate] results in increased glutathione transferase activity (PMID 22012874)
